Pathway figure: DAMP signaling through different PRRs
Paper: Danger Signals in the Initiation of the Inflammatory Response after Myocardial Infarction. J. J. de Haan, et al. Mediators Inflamm. 2013;2013:206039. PMC3864081, F1
Text mining of the figure suggests these Homo sapiens genes: MYD88, TIRAP, NOD1, NOD2, IRF3, IRF7, IL16
Text mining of the figure suggests these Mus musculus genes: Myd88, Tirap, Nod1, Nod2, Irf3, Irf7, Ifna, Il16

Caption: DAMP signaling through different PRRs. TLR activation by DAMPS triggers adaptor proteins MyD88, TRIF, TIRAP, or TRAM to activate various transcriptions factors. The subsequent translocation of NF-κB and MAPK leads to the production of several proinflammatory cytokines. TRIF-dependent activation of transcription factors IRF3 and IRF7 results in the induction of type I interferon. Additionally, the TLR- NF-κB pathway can induce the transcription of pro-IL-1β, pro-IL-18, and other components of the inflammasome pathway. Inflammasome activation is considered to depend on two distinct signals. The first signal via TLR and this might be the rate limiting step for inflammasome assembly and activity; the second signal via NLR which is responsible for inflammasome assembly, caspase-1 activation, and secretion of IL-1β and IL-18. Activation of NOD receptors results in activation of the NF-κB pathway.
